Type: complex
Organism: Homo sapiens

Targets:
1. [this complex] up-regulates Phospholipid_translocation (phenotype) (indirect). PMID 30509129

Regulator: ATP11A-CDC50A P4-ATPase complex
Identifier: SIGNOR-C680
Members: TMEM30A, ATP11A